Regulon: Mll0059 regulon
Species: Agrobacterium tumefaciens str. C58 (Cereon)
Database: RegPrecise 3
Regulator family: GntR/MocR
Regulator locus tag: Atu1848
Regulog: Mll0059 - Rhizobiales
Regulator type: Transcription factor
Size: 2 genes in 2 operons
Method: comparative genomics reconstruction; positions are relative to the first gene's start codon

Regulated operons:
- Mll0059. Site: AATTGTCA-(3)-TGACAAAT at -10 (score 9.2). Genes: Mll0059 (Atu1848): Transcriptional regulator, GntR family domain / Aspartate aminotransferase (EC 2.6.1.1).
- PF06568. Site: ATTTGTCA-(3)-TGACAATT at -102 (score 9.2). Genes: PF06568 (Atu1847): Domain of unknown function (DUF1127).
